PYGL (phosphorylase, glycogen, liver)
Signalling relations curated in SPIKE. Organism: Homo sapiens.

Interacts with: SMAD3 [PMID 15527767]